Toxic Metabolites and Inborn Errors of Amino Acid Metabolism: What One Informs about the Other
Toxic Metabolites and Inborn Errors of Amino Acid Metabolism: What One Informs about the Other. Namgyu Lee, et al. Metabolites. 2022 Jun;12(6):527. PMC9231173, F2

Schematic diagram of metabolic pathway containing toxic methylmalonyl-CoA and its toxicity mechanism and treatment options. In methylmalonic aciduria, branched-chain amino acids, fatty acids, or propionic acids produced by gut flora can feed into propionyl-CoA formation, leading to methylmalonyl-CoA production. The loss of MUT activity via mutations to the enzyme itself or via mutations to enzymes required to produce the adenosylcobalamin cofactor leads to an accumulation of methylmalonic acid. Methylmalonic acid appears to cause mitochondrial toxicity, and this mechanism may be at play in other disease contexts as well. Dietary restriction of branched-chain amino acids to restrict MMA production from above, or adenosylcobalamin supplementation to aid MUT activity, are current strategies. This diagram of MMA pathology suggests that a BCAT enzyme inhibitor, or therapies that aid mitochondrial function, may be considered as well. BCAT1/2: branched-chain amino acid aminotransferase1/2; PCC: propionyl-CoA carboxylase; MUT: methylmalonyl-CoA mutase.
